Complex: ESCRT-I complex, VPS37A-MVB12B variant
Organism: Homo sapiens
Complex Portal accession: CPX-7146
Assembly: Heterotetramer

The ESCRT machinery, consisting of ESCRT-0 (this complex), -I, -II (CPX-2506), -III (CPX-329) and -IV (VPS4A/B complex, CPX-338) has been implicated in membrane scission steps, transforming a single, continuous bilayer into two distinct bilayers, either from within the neck of a vesicle budding away from the cytoplasm or from within a membrane tubule, while segregating cargo throughout the process. Membrane fission processes include: a) the sorting of multivesicular bodies (MVB) in the endocytic pathway; cargoes destined for inclusion into the MVB pathway are covalently modified with ubiquitin, recognized by ubiquitin-binding domains in the early ESCRTs (ESCRT-0, -I, and -II) and sequestered into endosomal microdomains that bud into the endosome as intralumenal vesicles aided by ESCRT-III, b) downregulation of cell-surface receptors, c) repair of plasma membrane wounds, d) abscission of the cellular bridge during cytokineses, d) nuclear envelope sealing by annular fusion and e) budding of virions (especially HIV-1) from the plasma membrane. The ESCRT machinery seems to play an indirect role in the proper functioning of cellular polarity and migration, the miRNA machinery and gene expression regulation. ESCRT-0 binds to and clusters ubiquitinated cargo for delivery into MVBs, and recruits clathrin, ubiquitin ligases, and deubiquitinating enzymes. ESCRT-0 recruits ESCRT-I which engages ESCRT-II to nucleate ESCRT-III polymerization. VPS4A/B complex, also known as ESCRT-IV, disassembles ESCRT-III to recycle its subunits. The ESCRT-III complex facilitates changes in membrane architecture by oligomerizing to form spiral, filament-like tubules, accumulation of which is associated with membrane constriction and fission. Disassembly of ESCRT-III by VPS4A/B may be a required step for fission.

Properties: TSG101, VPS37, and MVB12 assemble into a stalk that consists in part of an unusual antiparallel coiled-coil. TSG101, VPS28, and VPS37 form a headpiece region consisting of three pairs of antiparallel helices, one pair from each subunit, spread out in the shape of a fan. A binary TSG101-VPS37 complex is required to create a high affinity MVB12A binding site. A truncated splice isoform of MVB12B (Q9H7P6-2) lacks ESCRT-I binding activity. There is some evidence of selectivity of pairings of VPS37 and MVB12/UBAP1 family members within ESCRT-I.

Gene Ontology: ESCRT I complex (GO:0000813); endosome membrane (GO:0010008); multivesicular body assembly (GO:0036258); protein transport to vacuole involved in ubiquitin-dependent protein catabolic process via the multivesicular body sorting pathway (GO:0043328); membrane fission (GO:0090148)

Components:
1. VPS37A (Vacuolar protein sorting-associated protein 37A, UniProt Q8NEZ2), 1 copy
2. TSG101 (Tumor susceptibility gene 101 protein, UniProt Q99816), 1 copy
3. MVB12B (Multivesicular body subunit 12B, UniProt Q9H7P6-1), 1 copy
4. VPS28 (Vacuolar protein sorting-associated protein 28 homolog, UniProt Q9UK41), 1 copy

Reactome: R-HSA-184398
hu.MAP: huMAP3_04792.1
Evidence: biological system reconstruction evidence based on paralogy evidence used in manual assertion (ECO:0005546)
References: PMID 32424346, PMID 17145965, PMID 18005716